A KEGG ortholog group

## Functional classification
  KEGG Orthology (KO) > Not Included in Pathway or Brite > Unclassified: metabolism > Amino acid metabolism

Name of this ortholog: ethanolamine utilization protein EutK
KEGG ortholog K04025
Symbol: eutK

## Genes in model organisms
  Escherichia coli K-12 MG1655: eutK

## Cross-references
  COG: COG4577

## References
  Kofoid E et al. The 17-gene ethanolamine (eut) operon of Salmonella typhimurium encodes five homologues of carboxysome shell proteins. J Bacteriol 181:5317-29 (1999) PMID:10464203
